a diglucosylcaldarchaetidylinositol (cpd43580) in ModelSEED biochemistry

formula C24H42O24PR2, charge -1; SMILES O=P([O-])(OC[C@@H]1CO*O[C@H](CO[C@@H]2O[C@H](CO[C@@H]3O[C@H](CO)[C@@H](O)[C@H](O)[C@H]3O)[C@@H](O)[C@H](O)[C@H]2O)CO*O1)O[C@@H]1[C@H](O)[C@H](O)[C@@H](O)[C@H](O)[C@H]1O

Synonyms: DGCI

MetaCyc Diglucosyl-Caldarchaetidylinositols

Formed in:
- UDP-glucose + a monoglucosylcaldarchaetidylinositol <=> UDP + H+ + a diglucosylcaldarchaetidylinositol (rxn59942)
Consumed in:
- a diglucosylcaldarchaetidylinositol <=> a glucosyl-caldito-caldarchaetidylinositol (rxn60715)